Targeting Macrophage Dysregulation for Viral Infections: Novel Targets for Immunomodulators
Targeting Macrophage Dysregulation for Viral Infections: Novel Targets for Immunomodulators. Monica D. Reece, et al. Front Immunol. 2021;12:768695. PMC8591232, F2

Dendritic cells (DC) and tissue-resident macrophages secrete TNF-α, CXCL1/2, IL-1 α, and MCP-1 which recruit neutrophils. In turn, the neutrophils secrete CCL2 which recruits DC and macrophages, effecting a positive feedback loop. DC and macrophages also secrete IL-23 which stimulates T cells like Th17, natural killer (NK) cells, and macrophages to produce IL-17A via STAT3 signaling in the Jak STAT pathway. IL-17A both recruits monocytes and neutrophils and induces G-CSF production in multiple cells types (monocytes, macrophages, fibroblasts, endothelial cells, bone marrow, stromal cells, and astrocytes). G-CSF promotes neutrophil migration to the site of injury or infection via STAT3-mediated expression of CXCR2. Infiltrating neutrophils secrete IL-6, IL-12, and IFN-γ, which activate pro-inflammatory (M1) macrophages through Jak STAT signaling. Created with BioRender.com.

Candidate Homo sapiens genes, from OCR of the figure and alias matching: CXCL1, STAT3, CXCR2, IFNG
